Caption: The role of statins in inducing cancer cell death through inhibition of lipoprotein metabolism. Statins are the cholesterol-lowering drugs that inhibit the mevalonate pathway. Apart from cholesterol biosynthesis, the mevalonate pathway is the key regulator for the synthesis of kRas, which is a critical regulator of the cell cycle. On the other hand, studies suggest that statins could also potentially inhibit TNF-alpha and Akt, which are important for angiogenesis and inhibition of apoptosis, respectively.
Paper: Role of Lipoproteins in the Pathophysiology of Breast Cancer. Santhi Latha Pandrangi, et al. Membranes (Basel). 2022 May;12(5):532. PMC9145187, F2
Pathway figure: Lipoproteins in the Pathophysiology of Breast Cancer
